Organism: Homo sapiens
Source: DisGeNet, disease

Members (2):
1. COL4A3, COL4A4

Category: Alport syndrome, dominant type